EC 4.2.1.184: (3S)-3-hydroxy-D-aspartate dehydratase

Class: Lyases (EC 4.-.-.-) > Carbon-oxygen lyases (EC 4.2.-.-) > Hydro-lyases (EC 4.2.1.-)
Reaction catalysed:
- (3S)-3-hydroxy-D-aspartate = iminosuccinate + H2O
Rhea reactions: (3S)-3-hydroxy-D-aspartate = iminosuccinate + H2O (RHEA:62112)
Comments:
- The enzyme, characterized from the bacterium Paracoccus denitrificans, participates in the the beta-hydroxyaspartate cycle of glyoxylate assimilation.
Cofactors recorded on its proteins: pyridoxal 5'-phosphate (1)

Swiss-Prot proteins (1 in 1 organisms):
- Paracoccus denitrificans (strain Pd 1222): bhcB (A1B8Z2)
